(5R)-5-hydroxy-L-lysyl-[collagen] (cpd42369) in ModelSEED biochemistry

Formed in:
- O2 + 2-Oxoglutarate + L-lysyl-[collagen] <=> CO2 + Succinate + (5R)-5-hydroxy-L-lysyl-[collagen] (rxn49076)
Consumed in:
- UDP-D-galactopyranose + (5R)-5-hydroxy-L-lysyl-[collagen] <=> UDP + H+ + (5R)-5-O-(beta-D-galactosyl)-5-hydroxy-L-lysyl-[collagen] (rxn48768)
- H2O2 + (5R)-5-hydroxy-L-lysyl-[collagen] + L-methionyl-[collagen] <=> 2 H2O + H+ + [collagen]-(5R)-5-hydroxy-L-lysyl-N-S-L-methionyl-[collagen] (rxn55997)
- hypobromite + (5R)-5-hydroxy-L-lysyl-[collagen] + L-methionyl-[collagen] <=> H2O + H+ + HBr + [collagen]-(5R)-5-hydroxy-L-lysyl-N-S-L-methionyl-[collagen] (rxn55998)